Data on one enzyme class from the literature (BRENDA) (part 11 of 11)
Reaction: guanosine 3',5'-cyclic phosphate + H2O = GMP

Organism:
- isoform PDE5; Homo sapiens [Uckert 2006]

Enzyme: EC 3.1.4.35: 3',5'-cyclic-GMP phosphodiesterase.
Names used:
- PDE5A1 (recombinant enzyme); Homo sapiens [Maschi 2008]
- PDE6; Rana sp., Drosophila melanogaster, Homo sapiens, Bos taurus, Gallus gallus, Rattus norvegicus, Mus musculus [Cote 2000, Day 2005, Zhang 2004, Bischoff 2004, Huang 2004, Pentia 2005, Keravis 2005, Guo 2008, Song 2008, Barren 2009, Tsang 2011, Tosi 2011, Yamazaki 2010b, Chu 2010]
- PDE6AB (isoform); Homo sapiens [Muradov 2009]
- PDE6alpha (catalytic alpha subunit); Lithobates pipiens [Yamazaki 2002]
- PDE6alpha'; Danio rerio [Nishiwaki 2008]
- PDE6B; Mus musculus [Davis 2008, Tosi 2011]
- PDE6beta (catalytic beta subunit); Lithobates pipiens [Yamazaki 2002]
- PDE6C; Sus scrofa, Gallus gallus [Sasseville 2008, Martinez 2008]
- PDE6C (isoform); Homo sapiens [Muradov 2009]
- PDE6C (retinal isoenzyme from rods); Bos taurus [Pentia 2005]
- PDE6D; Homo sapiens [Kuechler 2018]
- PDE6gamma (inhibitory gamma subunit); Lithobates pipiens [Yamazaki 2002]
- PDE6R (retinal isoenzyme from cones); Bos taurus [Pentia 2005]
- PDE9; Homo sapiens, Rattus norvegicus, Mus musculus [Bischoff 2004, Keravis 2005, Wunder 2005]
- PDE9A; Homo sapiens, Rattus norvegicus [Wang 2003, van Staveren 2002, Almeida 2008, Lakics 2010]
- PDE9A1; Mus musculus [van Staveren 2002]
- PdeD; Dictyostelium discoideum [Meima 2002]
- PDEdelta; Homo sapiens [Kuechler 2018]
- PDEgamma (PDE6 inhibitory gamma-subunit, PDEgamma keeps PDE6 inactive by binding tightly to the catalytic alpha,beta-subunits in the dark); Homo sapiens [Song 2008]
- PDEgamma (the inhibitory subunit of the retinal cGMP phosphodiesterase 6 is a critical regulator of phototransduction); Mus musculus [Guo 2008]
- PfPDE1; Plasmodium falciparum [Yuasa 2005]
- phospho-diesterase-5; Homo sapiens [Tsertsvadze 2009]
- phosphodiesterase; Plasmodium falciparum [Taylor 2008]
- phosphodiesterase 5; Homo sapiens, Rattus norvegicus, Oryctolagus cuniculus, Mus musculus [Sung 2003, Burnett 2005, Scipioni 2005, Huai 2004, Mancina 2005, Waldkirch 2005, Eros 2008, Heikaus 2008, Chen 2009, Tollefson 2010, Matsumoto 2009, Schaefer 2009, Toque 2009, Sun 2010, Hughes 2010, Al-Shaiji 2009, Giachini 2011]
- phosphodiesterase 5 (cGMP-specific); Canis lupus familiaris [Senzaki 2001]
- phosphodiesterase 6C; Gallus gallus [Martinez 2008]
- phosphodiesterase 9; Homo sapiens, Mus musculus [Wunder 2005]
- phosphodiesterase isoenzyme 5; Oryctolagus cuniculus [Wang 2009]
- phosphodiesterase subtype 5; Rattus norvegicus [Kato 2009]
- phosphodiesterase type 5; Rattus norvegicus, Mus musculus, Homo sapiens [Buhimschi 2004, Wang 2008, Taylor 2009, Cortes-Gonzalez 2009, Tamimi 2010, Kim 2009, Murthy 2008b, Laties 2009, Liu 2008, Sejima 2009, Koehler 2009, Crosby 2009]
- phosphodiesterase type-5; Rattus norvegicus, Homo sapiens [Korkmaz 2009, Cheon 2009, Speranza 2009, Botha 2009, Okuyucu 2009, Clark 2009]
- phosphodiesterase-5; Bos taurus, Rattus norvegicus, Cavia porcellus, Homo sapiens, Mus musculus [Kotera 2004, Mo 2004, Blount 2004, Chan 2008, Reingruber 2008, Radovits 2009, Dadvar 2009, Gotshall 2009, Barren 2009, Korkmaz 2009, Gur 2008, Das 2008, Iseri 2009, Okuyucu 2009, Zou 2008, Donato 2009]
- phosphodiesterase-6; Bos taurus, Homo sapiens [Barren 2009, Muradov 2009]
- PrBP/delta; Homo sapiens [Kuechler 2018]
- suPDE5; Strongylocentrotus purpuratus [Su 2006]
- type 5 phosphodiesterase; Homo sapiens, Oryctolagus cuniculus, Canis lupus familiaris [Wang 2001, Ibishev 2009]
- type 9 cGMP-specific phosphodiesterase; Homo sapiens [Wang 2003]
- type-5 phosphodiesterase; Homo sapiens [Dolci 2006]
- xGMP-specific PDE; Plasmodium falciparum [Yuasa 2005]

References:
[Senzaki 2001] Senzaki, H.; Smith, C.J.; Juang, G.J.; Isoda, T.; Mayer, S.P.; Ohler, A.; Paolocci, N.; Tomaselli, G.F.; Hare, J.M.; Kass, D.A. Cardiac phosphodiesterase 5 (cGMP-specific) modulates beta-adrenergic signaling in vivo and is down-regulated in heart failure (2001), FASEB J., 15, 1718-1726.
[Wang 2003] Wang, P.; Wu, P.; Egan, R.W.; Billah, M.M. Identification and characterization of a new human type 9 cGMP-specific phosphodiesterase splice variant (PDE9A5). Differential tissue distribution and subcellular localization of PDE9A variants (2003), Gene, 314, 15-27.
[Yamazaki 2002] Yamazaki, M.; Li, N.; Bondarenko, V.A.; Yamazaki, R.K.; Baehr, W.; Yamazaki, A. Binding of cGMP to GAF domains in amphibian rod photoreceptor cGMP phosphodiesterase (PDE). Identification of GAF domains in PDE alphabeta subunits and distinct domains in the PDE gamma subunit involved in stimulation of cGMP binding to GAF domains (2002), J. Biol. Chem., 277, 40675-40686.
[van Staveren 2002] van Staveren, W.C.; Glick, J.; Markerink-van Ittersum, M.; Shimizu, M.; Beavo, J.A.; Steinbusch, H.W.; de Vente, J. Cloning and localization of the cGMP-specific phosphodiesterase type 9 in the rat brain (2002), J. Neurocytol., 31, 729-741.
[Wang 2001] Wang, P.; Wu, P.; Myers, J.G.; Stamford, A.; Egan, R.W.; Billah, M.M. Characterization of human, dog and rabbit corpus cavernosum type 5 phosphodiesterases (2001), Life Sci., 68, 1977-1987.
[Cote 2000] Cote, R.H. Kinetics and regulation of cGMP binding to noncatalytic binding sites on photoreceptor phosphodiesterase (2000), Methods Enzymol., 315, 646-672.
[Meima 2002] Meima, M.E.; Biondi, R.M.; Schaap, P. Identification of a novel type of cGMP phosphodiesterase that is defective in the chemotactic stmF mutants (2002), Mol. Biol. Cell, 13, 3870-3877.
[Sung 2003] Sung, B.J.; Hwang, K.Y.; Jeon, Y.H.; Lee, J.I.; Heo, Y.S.; Kim, J.H.; Moon, J.; Yoon, J.M.; Hyun, Y.L.; Kim, E.; Eum, S.J.; Park, S.Y.; Lee, J.O.; Lee, T.G.; Ro, S.; Cho, J.M. Structure of the catalytic domain of human phosphodiesterase 5 with bound drug molecules (2003), Nature, 425, 98-102.
[Burnett 2005] Burnett, A.L. Phosphodiesterase 5 mechanisms and therapeutic applications (2005), Am. J. Cardiol., 96, 29M-31M.
[Buhimschi 2004] Buhimschi, C.S.; Garfield, R.E.; Weiner, C.P.; Buhimschi, I.A. The presence and function of phosphodiesterase type 5 in the rat myometrium (2004), Am. J. Obstet. Gynecol., 190, 268-274.
[Dolci 2006] Dolci, S.; Belmonte, A.; Santone, R.; Giorgi, M.; Pellegrini, M.; Carosa, E.; Piccione, E.; Lenzi, A.; Jannini, E.A. Subcellular localization and regulation of type-1C and type-5 phosphodiesterases (2006), Biochem. Biophys. Res. Commun., 341, 837-846.
[Day 2005] Day, J.P.; Dow, J.A.T.; Houslay, M.D.; Davies, S.A. Cyclic nucleotide phosphodiesterases in Drosophila melanogaster (2005), Biochem. J., 388, 333-342.
[Yuasa 2005] Yuasa, K.; Mi-Ichi, F.; Kobayashi, T.; Yamanouchi, M.; Kotera, J.; Kita, K.; Omori, K. PfPDE1, a novel cGMP-specific phosphodiesterase from the human malaria parasite Plasmodium falciparum (2005), Biochem. J., 392, 221-229.
[Zhang 2004] Zhang, J.; Kuvelkar, R.; Wu, P.; Egan, R.W.; Billah, M.M.; Wang, P. Differential inhibitor sensitivity between human recombinant and native photoreceptor cGMP-phosphodiesterases (PDE6s) (2004), Biochem. Pharmacol., 68, 867-873.
[Kotera 2004] Kotera, J.; Francis, S.H.; Grimes, K.A.; Rouse, A.; Blount, M.A.; Corbin, J.D. Allosteric sites of phosphodiesterase-5 sequester cyclic GMP (2004), Front. Biosci., 9, 378-386.
[Scipioni 2005] Scipioni, A.; Stefanini, S.; Santone, R.; Giorgi, M. Immunohistochemical localisation of PDE5 in Leydig and myoid cells of prepuberal and adult rat testis (2005), Histochem. Cell Biol., 124, 401-407.
[Bischoff 2004] Bischoff, E. Potency, selectivity, and consequences of nonselectivity of PDE inhibition (2004), Int. J. Impot. Res., 16, S11-S14.
[Huai 2004] Huai, Q.; Liu, Y.; Francis, S.H.; Corbin, J.D.; Ke, H. Crystal structures of phosphodiesterases 4 and 5 in complex with inhibitor 3-isobutyl-1-methylxanthine suggest a conformation determinant of inhibitor selectivity (2004), J. Biol. Chem., 279, 13095-13101.
[Mo 2004] Mo, E.; Amin, H.; Bianco, I.H.; Garthwaite, J. Kinetics of a cellular nitric oxide/cGMP/phosphodiesterase-5 pathway (2004), J. Biol. Chem., 279, 26149-26158.
[Huang 2004] Huang, D.; Hinds, T.R.; Martinez, S.E.; Doneanu, C.; Beavo, J.A. Molecular determinants of cGMP binding to chicken cone photoreceptor phosphodiesterase (2004), J. Biol. Chem., 279, 48143-48151.
[Pentia 2005] Pentia, D.C.; Hosier, S.; Collupy, R.A.; Valeriani, B.A.; Cote, R.H. Purification of PDE6 isozymes from mammalian retina (2005), Methods Mol. Biol., 307, 125-140.
[Keravis 2005] Keravis, T.; Thaseldar-Roumie, R.; Lugnier, C. Assessment of phosphodiesterase isozyme contribution in cell and tissue extracts (2005), Methods Mol. Biol., 307, 63-74.
[Su 2006] Su, Y.H.; Vacquier, V.D. Cyclic GMP-specific phosphodiesterase-5 regulates motility of sea urchin spermatozoa (2006), Mol. Biol. Cell, 17, 114-121.
[Mancina 2005] Mancina, R.; Filippi, S.; Marini, M.; Morelli, A.; Vignozzi, L.; Salonia, A.; Montorsi, F.; Mondaini, N.; Vannelli, G.B.; Donati, S.; Lotti, F.; Forti, G.; Maggi, M. Expression and functional activity of phosphodiesterase type 5 in human and rabbit vas deferens (2005), Mol. Hum. Reprod., 11, 107-115.
[Blount 2004] Blount, M.A.; Beasley, A.; Zoraghi, R.; Sekhar, K.R.; Bessay, E.P.; Francis, S.H.; Corbin, J.D. Binding of tritiated sildenafil, tadalafil, or vardenafil to the phosphodiesterase-5 catalytic site displays potency, specificity, heterogeneity, and cGMP stimulation (2004), Mol. Pharmacol., 66, 144-152.
[Wunder 2005] Wunder, F.; Tersteegen, A.; Rebmann, A.; Erb, C.; Fahrig, T.; Hendrix, M. Characterization of the first potent and selective PDE9 inhibitor using a cGMP reporter cell line (2005), Mol. Pharmacol., 68, 1775-1781.
[Waldkirch 2005] Waldkirch, E.; Uckert, S.; Yildirim, H.; Sohn, M.; Jonas, U.; Stief, C.G.; Andersson, K.E.; Hedlund, P. Cyclic AMP-specific and cyclic GMP-specific phosphodiesterase isoenzymes in human cavernous arteries--immunohistochemical distribution and functional significance (2005), World J. Urol., 23, 405-410.
[Uckert 2006] Uckert, S.; Oelke, M.; Stief, C.G.; Andersson, K.E.; Jonas, U.; Hedlund, P. Immunohistochemical distribution of cAMP- and cGMP-phosphodiesterase (PDE) isoenzymes in the human prostate (2006), Eur. Urol., 49, 740-745.
[Almeida 2008] Almeida, C.B.; Traina, F.; Lanaro, C.; Canalli, A.A.; Saad, S.T.; Costa, F.F.; Conran, N. High expression of the cGMP-specific phosphodiesterase, PDE9A, in sickle cell disease (SCD) and the effects of its inhibition in erythroid cells and SCD neutrophils (2008), Br. J. Haematol., 142, 836-844.
[Eros 2008] Eros, D.; Szantai-Kis, C.; Kiss, R.; Keri, G.; Hegymegi-Barakonyi, B.; Koevesdi, I.; Orfi, L. Structure-activity relationships of PDE5 inhibitors (2008), Curr. Med. Chem., 15, 1570-1585.
[Guo 2008] Guo, L.W.; Ruoho, A.E. The retinal cGMP phosphodiesterase gamma-subunit - a chameleon (2008), Curr. Protein Pept. Sci., 9, 611-625.
[Sasseville 2008] Sasseville, M.; Cote, N.; Gagnon, M.C.; Richard, F.J. Up-regulation of 3',5'-cyclic guanosine monophosphate-specific phosphodiesterase in the porcine cumulus-oocyte complex affects steroidogenesis during in vitro maturation (2008), Endocrinology, 149, 5568-5576.
[Wang 2008] Wang, S.; Ning, G.; Chen, X.; Yang, J.; Ouyang, H.; Zhang, H.; Tai, P.; Mu, X.; Zhou, B.; Zhang, M.; Xia, G. PDE5 modulates oocyte spontaneous maturation via cGMP-cAMP but not cGMP-PKG signaling (2008), Front. Biosci., 13, 7087-7095.
[Chan 2008] Chan, A.L.; Huang, H.L.; Chien, H.C.; Chen, C.M.; Lin, C.N.; Ko, W.C. Inhibitory effects of quercetin derivatives on phosphodiesterase isozymes and high-affinity [3H]-rolipram binding in guinea pig tissues (2008), Invest. New Drugs, 26, 417-424.
[Davis 2008] Davis, R.J.; Tosi, J.; Janisch, K.M.; Kasanuki, J.M.; Wang, N.K.; Kong, J.; Tsui, I.; Cilluffo, M.; Woodruff, M.L.; Fain, G.L.; Lin, C.S.; Tsang, S.H. Functional rescue of degenerating photoreceptors in mice homozygous for a hypomorphic cGMP phosphodiesterase 6 b allele (Pde6bH620Q) (2008), Invest. Ophthalmol. Vis. Sci., 49, 5067-5076.
[Maschi 2008] Maschi, O.; Cero, E.D.; Galli, G.V.; Caruso, D.; Bosisio, E.; DellAgli, M. Inhibition of human cAMP-phosphodiesterase as a mechanism of the spasmolytic effect of Matricaria recutita L (2008), J. Agric. Food Chem., 56, 5015-5020.
[Heikaus 2008] Heikaus, C.C.; Stout, J.R.; Sekharan, M.R.; Eakin, C.M.; Rajagopal, P.; Brzovic, P.S.; Beavo, J.A.; Klevit, R.E. Solution structure of the cGMP binding GAF domain from phosphodiesterase 5: insights into nucleotide specificity, dimerization, and cGMP-dependent conformational change (2008), J. Biol. Chem., 283, 22749-22759.
[Martinez 2008] Martinez, S.E.; Heikaus, C.C.; Klevit, R.E.; Beavo, J.A. The structure of the GAF A domain from phosphodiesterase 6C reveals determinants of cGMP binding, a conserved binding surface, and a large cGMP-dependent conformational change (2008), J. Biol. Chem., 283, 25913-25919.
[Reingruber 2008] Reingruber, J.; Holcman, D. Estimating the rate constant of cyclic GMP hydrolysis by activated phosphodiesterase in photoreceptors (2008), J. Chem. Phys., 129, 145102.
[Nishiwaki 2008] Nishiwaki, Y.; Komori, A.; Sagara, H.; Suzuki, E.; Manabe, T.; Hosoya, T.; Nojima, Y.; Wada, H.; Tanaka, H.; Okamoto, H.; Masai, I. Mutation of cGMP phosphodiesterase 6alpha-subunit gene causes progressive degeneration of cone photoreceptors in zebrafish (2008), Mech. Dev., 125, 932-946.
[Song 2008] Song, J.; Guo, L.W.; Muradov, H.; Artemyev, N.O.; Ruoho, A.E.; Markley, J.L. Intrinsically disordered gamma-subunit of cGMP phosphodiesterase encodes functionally relevant transient secondary and tertiary structure (2008), Proc. Natl. Acad. Sci. USA, 105, 1505-1510.
[Chen 2009] Chen, C.Y.; Chang, Y.H.; Bau, D.T.; Huang, H.J.; Tsai, F.J.; Tsai, C.H.; Chen, C.Y. Discovery of potent inhibitors for phosphodiesterase 5 by virtual screening and pharmacophore analysis (2009), Acta Pharmacol. Sin., 30, 1186-1194.
[Tsertsvadze 2009] Tsertsvadze, A.; Fink, H.A.; Yazdi, F.; MacDonald, R.; Bella, A.J.; Ansari, M.T.; Garritty, C.; Soares-Weiser, K.; Daniel, R.; Sampson, M.; Fox, S.; Moher, D.; Wilt, T.J. Oral phosphodiesterase-5 inhibitors and hormonal treatments for erectile dysfunction: a systematic review and meta-analysis (2009), Ann. Intern. Med., 151, 650-661.
[Tollefson 2010] Tollefson, M.B.; Acker, B.A.; Jacobsen, E.J.; Hughes, R.O.; Walker, J.K.; Fox, D.N.; Palmer, M.J.; Freeman, S.K.; Yu, Y.; Bond, B.R. 1-(2-(2,2,2-Trifluoroethoxy)ethyl)-1H-pyrazolo[4,3-d]pyrimidines as potent phosphodiesterase 5 (PDE5) inhibitors (2010), Bioorg. Med. Chem. Lett., 20, 3125-3128.
[Taylor 2009] Taylor, J.; Baldo, O.B.; Storey, A.; Cartledge, J.; Eardley, I. Differences in side-effect duration and related bother levels between phosphodiesterase type 5 inhibitors (2009), BJU Int., 103, 1392-1395.
[Cortes-Gonzalez 2009] Cortes-Gonzalez, J.R.; Glina, S. Have phosphodiesterase-5 inhibitors changed the indications for penile implants? (2009), BJU Int., 103, 1518-1521.
[Matsumoto 2009] Matsumoto, S.; Hanai, T.; Uemura, H.; Levin, R.M. Effects of chronic treatment with vardenafil, a phosphodiesterase 5 inhibitor, on female rat bladder in a partial bladder outlet obstruction model (2009), BJU Int., 103, 987-990.
[Tamimi 2010] Tamimi, N.A.; Mincik, I.; Haughie, S.; Lamb, J.; Crossland, A.; Ellis, P. A placebo-controlled study investigating the efficacy and safety of the phosphodiesterase type 5 inhibitor UK-369,003 for the treatment of men with lower urinary tract symptoms associated with clinical benign prostatic hyperplasia (2010), BJU Int., 106, 674-680.
[Kim 2009] Kim, T.E.; Kim, B.H.; Kim, J.R.; Lim, K.S.; Hong, J.H.; Kim, K.P.; Kim, H.S.; Shin, S.G.; Jang, I.J.; Yu, K.S. Effect of food on the pharmacokinetics of the oral phosphodiesterase 5 inhibitor udenafil for the treatment of erectile dysfunction (2009), Br. J. Clin. Pharmacol., 68, 43-46.
[Murthy 2008b] Murthy, K.S. Contractile agonists attenuate cGMP levels by stimulating phosphorylation of cGMP-specific PDE5; an effect mediated by RhoA/PKC-dependent inhibition of protein phosphatase 1 (2008), Br. J. Pharmacol., 153, 1214-1224.
[Radovits 2009] Radovits, T.; Boemicke, T.; Koekeny, G.; Arif, R.; Loganathan, S.; Kecsan, K.; Korkmaz, S.; Barnucz, E.; Sandner, P.; Karck, M.; Szabo, G. The phosphodiesterase-5 inhibitor vardenafil improves cardiovascular dysfunction in experimental diabetes mellitus (2009), Br. J. Pharmacol., 156, 909-919.
[Ibishev 2009] Ibishev, K.h.S. Efficiency of combined therapy with impaza and type 5 phosphodiesterase inhibitors in prophylactics of posttraumatic erectile dysfunction (2009), Bull. Exp. Biol. Med., 148, 322-324.
[Schaefer 2009] Schaefer, S.; Ellinghaus, P.; Janssen, W.; Kramer, F.; Lustig, K.; Milting, H.; Kast, R.; Klein, M. Chronic inhibition of phosphodiesterase 5 does not prevent pressure-overload-induced right-ventricular remodelling (2009), Cardiovasc. Res., 82, 30-39.
[Dadvar 2009] Dadvar, P.; Kovanich, D.; Folkers, G.E.; Rumpel, K.; Raijmakers, R.; Heck, A.J. Phosphatidylethanolamine-binding proteins, including RKIP, exhibit affinity for phosphodiesterase-5 inhibitors (2009), ChemBioChem, 10, 2654-2662.
[Toque 2009] Toque, H.A.; Priviero, F.B.; Zemse, S.M.; Antunes, E.; Teixeira, C.E.; Webb, R.C. Effect of the phosphodiesterase 5 inhibitors sildenafil, tadalafil and vardenafil on rat anococcygeus muscle: functional and biochemical aspects (2009), Clin. Exp. Pharmacol. Physiol., 36, 358-366.
[Sun 2010] Sun, X.Z.; Li, Z.F.; Liu, Y.; Fang, P.; Li, M.X. Inhibition of cGMP phosphodiesterase 5 suppresses matrix metalloproteinase-2 production in pulmonary artery smooth muscles cells (2010), Clin. Exp. Pharmacol. Physiol., 37, 362-367.
[Gotshall 2009] Gotshall, R.W.; Hamilton, K.L.; Foreman, B.; van Patot, M.C.; Irwin, D.C. Glutaraldehyde-polymerized bovine hemoglobin and phosphodiesterase-5 inhibition (2009), Crit. Care Med., 37, 1988-1993.
[Kato 2009] Kato, N.; Mashita, Y.; Kato, S.; Mitsufuji, S.; Yoshikawa, T.; Takeuchi, K. Sildenafil, an inhibitor of phosphodiesterase subtype 5, prevents indomethacin-induced small-intestinal ulceration in rats via a NO/cGMP-dependent mechanism (2009), Digest. Dis. Sci., 54, 2346-2356.
[Laties 2009] Laties, A.M. Vision disorders and phosphodiesterase type 5 inhibitors: a review of the evidence to date (2009), Drug Saf., 32, 1-18.
[Barren 2009] Barren, B.; Gakhar, L.; Muradov, H.; Boyd, K.K.; Ramaswamy, S.; Artemyev, N.O. Structural basis of phosphodiesterase 6 inhibition by the C-terminal region of the gamma-subunit (2009), EMBO J., 28, 3613-3622.
[Liu 2008] Liu, C.Q.; Leung, F.P.; Lee, V.W.; Lau, C.W.; Yao, X.; Lu, L.; Huang, Y. Prevention of nitroglycerin tolerance in vitro by T0156, a selective phosphodiesterase type 5 inhibitor (2008), Eur. J. Pharmacol., 590, 250-254.
[Korkmaz 2009] Korkmaz, S.; Radovits, T.; Barnucz, E.; Neugebauer, P.; Arif, R.; Hirschberg, K.; Loganathan, S.; Seidel, B.; Karck, M.; Szabo, G. Dose-dependent effects of a selective phosphodiesterase-5-inhibitor on endothelial dysfunction induced by peroxynitrite in rat aorta (2009), Eur. J. Pharmacol., 615, 155-162.
[Sejima 2009] Sejima, H.; Tominaga, K.; Egawa, T.; Ikeda, M.; Shibuya, K.; Kameyama, N.; Yamauchi, A.; Shuto, H.; Kataoka, Y. Gender differences in tail-skin flushing induced by nitrates and phosphodiesterase type 5 inhibitors in a climacteric mouse model (2009), Eur. J. Pharmacol., 624, 66-70.
[Koehler 2009] Koehler, T.S.; McVary, K.T. The relationship between erectile dysfunction and lower urinary tract symptoms and the role of phosphodiesterase type 5 inhibitors (2009), Eur. Urol., 55, 38-48.
[Gur 2008] Gur, S.; Sikka, S.C.; Hellstrom, W.J. Novel phosphodiesterase-5 (PDE5) inhibitors in the alleviation of erectile dysfunction due to diabetes and ageing-induced oxidative stress (2008), Expert Opin. Investig. Drugs, 17, 855-864.
[Cheon 2009] Cheon, Y.K.; Cho, Y.D.; Moon, J.H.; Im, H.H.; Jung, Y.; Lee, J.S.; Lee, M.S.; Shim, C.S. Effects of vardenafil, a phosphodiesterase type-5 inhibitor, on sphincter of Oddi motility in patients with suspected biliary sphincter of Oddi dysfunction (2009), Gastrointest. Endosc., 69, 1111-1116.
[Speranza 2009] Speranza, L.; Franceschelli, S.; Pesce, M.; Vinciguerra, I.; De Lutiis, M.A.; Grilli, A.; Felaco, M.; Patruno, A. Phosphodiesterase type-5 inhibitor and oxidative stress (2009), Int. J. Immunopathol. Pharmacol., 21, 879-889.
[Das 2008] Das, A.; Xi, L.; Kukreja, R.C. Protein kinase G-dependent cardioprotective mechanism of phosphodiesterase-5 inhibition involves phosphorylation of ERK and GSK3beta (2008), J. Biol. Chem., 283, 29572-29585.
[Muradov 2009] Muradov, H.; Boyd, K.K.; Haeri, M.; Kerov, V.; Knox, B.E.; Artemyev, N.O. Characterization of human cone phosphodiesterase-6 ectopically expressed in Xenopus laevis rods (2009), J. Biol. Chem., 284, 32662-32669.
[Iseri 2009] Iseri, S.O.; Ersoy, Y.; Ercan, F.; Yuksel, M.; Atukeren, P.; Gumustas, K.; Alican, I. The effect of sildenafil, a phosphodiesterase-5 inhibitor, on acetic acid-induced colonic inflammation in the rat (2009), J. Gastroenterol. Hepatol., 24, 1142-1148.
[Botha 2009] Botha, P.; Parry, G.; Dark, J.H.; Macgowan, G.A. Acute hemodynamic effects of intravenous sildenafil citrate in congestive heart failure: comparison of phosphodiesterase type-3 and -5 inhibition (2009), J. Heart Lung Transplant., 28, 676-682.
[Okuyucu 2009] Okuyucu, S.; Guven, O.E.; Akoglu, E.; Ucar, E.; Dagli, S. Effect of phosphodiesterase-5 inhibitor on hearing (2009), J. Laryngol. Otol., 123, 718-722.
[Hughes 2010] Hughes, R.O.; Rogier, D.J.; Jacobsen, E.J.; Walker, J.K.; Macinnes, A.; Bond, B.R.; Zhang, L.L.; Yu, Y.; Zheng, Y.; Rumsey, J.M.; Walgren, J.L.; Curtiss, S.W.; Fobian, Y.M.; Heasley, S.E.; Cubbage, J.W.; Moon, J.B.; Brown, D.L.; Acker, B.A.; Maddux, T.M.; Tollefson, M.B.; Mischke, B.V.; Owen, D.R.; Freskos, J.N.; Molyneaux, J.M.; Benson, A.G.; Blevis-Bal, R.M. Design, synthesis, and biological evaluation of 3-[4-(2-hydroxyethyl)piperazin-1-yl]-7-(6-methoxypyridin-3-yl)-1-(2-propoxyethyl)pyrido[3,4-b]pyrazin-2(1H)-one, a potent, orally active, brain penetrant inhibitor of phosphodiesterase 5 (PDE5) (2010), J. Med. Chem., 53, 2656-2660.
[Zou 2008] Zou, P.; Hou, P.; Oh, S.S.; Ge, X.; Bloodworth, B.C.; Low, M.Y.; Koh, H.L. Identification of benzamidenafil, a new class of phosphodiesterase-5 inhibitor, as an adulterant in a dietary supplement (2008), J. Pharm. Biomed. Anal., 47, 255-259.
[Donato 2009] Donato, M.A.; Saraiva, K.L.; Soares e Silva, A.K.; Wanderley, M.I.; Peixoto, C.A. Follicle development and luteal cell morphology altered by phosphodiesterase-5 inhibitor (2009), Micron, 40, 845-850.
[Taylor 2008] Taylor, C.J.; McRobert, L.; Baker, D.A. Disruption of a Plasmodium falciparum cyclic nucleotide phosphodiesterase gene causes aberrant gametogenesis (2008), Mol. Microbiol., 69, 110-118.
[Clark 2009] Clark, A.S.; Meerts, S.H.; Guarraci, F.A. Zaprinast, a phosphodiesterase type-5 inhibitor, alters paced mating behavior in female rats (2009), Physiol. Behav., 96, 289-293.
[Al-Shaiji 2009] Al-Shaiji, T.F.; Brock, G.B. Peyronie’s disease: evolving surgical management and the role of phosphodiesterase 5 inhibitors (2009), ScientificWorldJournal, 9, 822-845.
[Crosby 2009] Crosby, R.; Yarber, W.L.; Sanders, S.A.; Graham, C.A. Is phosphodiesterase type 5 inhibitor use associated with condom breakage? (2009), Sex. Transm. Infect., 85, 404-405.
[Wang 2009] Wang, H.G.; Yan, X.Y.; Cai, Y.M.; Wang, H.G.; Chen, J.Y. The effect of phosphodiesterase isoenzyme 5 inhibitors on ureteropelvic junction obstruction in rabbits (2009), Urol. Int., 83, 316-322.
[Tsang 2011] Tsang, S.H.; Woodruff, M.L.; Lin, C.S.; Jacobson, B.D.; Naumann, M.C.; Hsu, C.W.; Davis, R.J.; Cilluffo, M.C.; Chen, J.; Fain, G.L. Effect of the ILE86TER mutation in the gamma subunit of cGMP phosphodiesterase (PDE6) on rod photoreceptor signaling (2011), Cell. Signal., 24, 181-188.
[Giachini 2011] Giachini, F.R.; Lima, V.V.; Carneiro, F.S.; Tostes, R.C.; Webb, R.C. Decreased cGMP level contributes to increased contraction in arteries from hypertensive rats: role of phosphodiesterase 1 (2011), Hypertension, 57, 655-663.
[Tosi 2011] Tosi, J.; Davis, R.J.; Wang, N.K.; Naumann, M.; Lin, C.S.; Tsang, S.H. shRNA knockdown of guanylate cyclase 2e or cyclic nucleotide gated channel alpha 1 increases photoreceptor survival in a cGMP phosphodiesterase mouse model of retinitis pigmentosa (2011), J. Cell. Mol. Med., 15, 1778-1787.
[Yamazaki 2010b] Yamazaki, A.; Tatsumi, M.; Bondarenko, V.A.; Kurono, S.; Komori, N.; Matsumoto, H.; Matsuura, I.; Hayashi, F.; Yamazaki, R.K.; Usukura, J. Mechanism for the regulation of mammalian cGMP phosphodiesterase6. 2: isolation and characterization of the transducin-activated form (2010), Mol. Cell. Biochem., 339, 235-251.
[Lakics 2010] Lakics, V.; Karran, E.H.; Boess, F.G. Quantitative comparison of phosphodiesterase mRNA distribution in human brain and peripheral tissues (2010), Neuropharmacology, 59, 367-374.
[Chu 2010] Chu, U.B.; Song, J.; Mavlyutov, T.A.; Guo, L.W. In vitro interaction of tubulin with the photoreceptor cGMP phosphodiesterase gamma-subunit (2010), Neurosci. Lett., 482, 225-229.
[Kuechler 2018] Kuechler, P.; Zimmermann, G.; Winzker, M.; Janning, P.; Waldmann, H.; Ziegler, S. Identification of novel PDEdelta interacting proteins (2018), Bioorg. Med. Chem., 26, 1426-1434 .